SynGO synapse annotation of Camk2b
Organism: Rattus norvegicus
Type: Gene Ontology causal activity model
Rationale: The paper examines the role of CaMKIIb in the bundling of filamentous actin. Figure 1a shows that CaMKIIb can bundle F-actin - F-actin formed in vitro was incubated with purified CaMKIIalpha/beta , alpha , or beta. The reaction product was sedimented, so that the linear, unbundled F-actin stays in supernatant but bundled F-actin sediments. CaMKIIb was pulled-down with the bundled F-actin while the CaMKIIalpha stayed in the supernatant, indicating an interaction between bundled F-actin and CaMKIIb. Figure 1b shows a dose-dependent bundling of F-actin by CaMKIIb. Figure 1c shows negatively stained electron micrographs of F-actin in the presence or absence of purified CaMKIIalpha or CaMKIIb. A clear and strong effect is seen on F-actin bundling when it is incubated with CaMKIIb. Figure 4 shows in-vivo that the interaction between actin and CaMKII slows down the turnover of actin in the dendritic spine. FRAP (fluorescent recovery after photobleaching assay in organotypic hippocampal slices was used to monitor the turnover of actin molecules in dendritic spines. CaMKIIb and GFP-actin were overexpressed. This likely results in CaMKII oligomers that are rich in CaMKIIb. GFP-actin in a single dendritic spine was photobleached and thereafter the recovery of its fluorescence was monitored (Fig. 4a-c). The over expression of CaMKIIb lead to a significantly slower turnover of GFP-actin. CaMKIIalpha, and a deletion mutant of CaMKIIb that does not contain the actin binding site did not have an effect on the recovery time constant (Fig. 4D, E). The conclusion that can be derived here is that CaMKIIb overexpression specifically leads to a slower turnover of actin at dendritic spines. 1/7/2017 Pim - Important is that the bundling activity of CamKIIb does not depend on its kinase activity (Fig.3) - Activation of CamKII is associated with loss of the bundling activity (Fig.5). - "CaMKIIβ but Not -α Is Necessary for Maintaining Synaptic Structure" - Figure 3: The authors show that there are more filopodia and less 'mature dendritic spines' when CaMKII beta is knocked-down.. Experimental description: In figure 1, to produce the recombinant CaMKIIb, a Rat construct is used: 'Baculoviral expression vectors for rat CaMKII and - have been reported' Figure 4: 'Untagged rat CaMKII alpha and beta were expressed by using Clontech's pEGFP-C1 vector by replacing the coding region of EGFP with respective cDNAs. Deletion mutants were constructed by PCR-mediated method and expressed by using pCMV-myc expression vector (Clontech).'

Annotated activities:
1. structural constituent of postsynaptic actin cytoskeleton, enabled by Camk2b [RNAi, cell fractionation, cell-free assay, electron microscopy, fluorescence recovery after photobleaching, microscopy, over expression analysis, qualitative western immunoblotting: PMID 17404223]
   occurs in: glutamatergic synapse (part of hippocampal formation) [PMID 17404223]

Gene products: Camk2b